# INSL5 amide (human)
Type: peptide

Targets:
RXFP4 [RXFP4] (agonist, full agonist; pIC50 7.5; human; PMID 21866895)
RXFP4 [RXFP4] (agonist, full agonist; pKi 5.0-6.9; human; PMID 21866895, 26661035)